NAM7 (SGD:S000004685)
Organism: Saccharomyces cerevisiae S288C
Type: Gene Ontology causal activity model

Annotated activities:
- NAM7 has ATP hydrolysis activity [PMID 8816462]
- NAM7 has RNA helicase activity [PMID 8816462]
- NAM7 has mRNA binding [PMID 23222640]
- NAM7 acts in intracellular mRNA localization [PMID 16777600]
- NAM7 acts in protein ubiquitination [PMID 18676617]
- NAM7 acts in nuclear-transcribed mRNA catabolic process, nonsense-mediated decay [PMID 8816462]
- NAM7 acts in nuclear-transcribed mRNA catabolic process [PMID 16285926]
- NAM7 acts in DNA recombination [PMID 23390378]
- NAM7 acts in nuclear-transcribed mRNA catabolic process, 3'-5' exonucleolytic nonsense-mediated decay [PMID 12881429]
- NAM7 acts in silent mating-type cassette heterochromatin formation [PMID 16157874]
- NAM7 acts in regulation of translational termination [PMID 8816461]
- NAM7 has ribosomal small subunit binding [PMID 23801788]
- NAM7 has zinc ion binding [PMID 30358795]
Other statements:
- NAM7 (located in cytoplasm) [PMID 11914276]